Suggested pathway linking chronic inflammation to cancer
Interleukin 6 downregulates p53 expression and activity by stimulating ribosome biogenesis: a new pathway connecting inflammation to cancer. E Brighenti, et al. Oncogene. 2014 Aug 28;33(35):4396-4406. PMC4150990, F7

Suggested pathway linking chronic inflammation to cancer. In inflamed tissues, such as colon mucosa with UC, a high amount of IL-6 is produced. IL-6 upregulates c-myc protein expression, which, in turn, enhances ribosome biogenesis. The enhanced ribosome biogenesis is responsible for an increased MDM2-mediated p53 degradation. This, on one hand, may favor the EMT of the epithelial cells, and, on the other hand, may reduce the cell response to genotoxic DNA damages. Both consequences can greatly favor cancer onset.

Candidate Homo sapiens genes, from OCR of the figure and alias matching: IL6, TP53, MYC
